Magnus1997_MitoCa_BetaCellMinimalModel (BioModels MODEL1201140004)

Publication: PMID 9277370

This a model from the article:
Minimal model of beta-cell mitochondrial Ca2+ handling.
Magnus G, Keizer J. Am J Physiol. 1997 Aug;273(2 Pt 1):C717-33. 9277370 ,
Abstract:
We develop a simplified, but useful, mathematical model to describe Ca2+ handling by mitochondria in the pancreatic beta-cell. The model includes the following six transport mechanisms in the inner mitochondrial membrane: proton pumping via respiration and proton uptake by way of the F1Fzero-ATPase (adapted from D. Pietrobon and S. Caplan. Biochemistry 24: 5764-5778, 1985), a proton leak, adenine nucleotide exchange, the Ca2+ uniporter, and Na+/Ca2+ exchange. Each mechanism is developed separately into a kinetic model for the rate of transport, with parameters taken from experiments on isolated mitochondrial preparations. These mechanisms are combined in a modular fashion first to describe state 4 (nonphosphorylating) and state 3 (phosphorylating) mitochondria with mitochondrial NADH and Ca2+ concentrations as fixed parameters and then to describe Ca2+ handling with variable mitochondrial Ca2+ concentration. Simulations are compared to experimental measurements and agree well with the threshold for Ca2+ uptake, measured mitochondrial Ca2+ levels, and the influence of Ca2+ on oxygen uptake. In the absence of Ca2+ activation of mitochondrial dehydrogenases, the simulations predict a significant reduction in the rate of production of ATP that involves a "short circuit" via Ca2+ uptake through the uniporter. This effect suggests a potential role for mitochondrial Ca2+ handling in determining the ATP-ADP ratio in the pancreatic beta-cell.
This model was taken from the CellML repository and automatically converted to SBML.
The original model was: Magnus and Keizer (1997)
The original CellML model was created by:
Catherine Lloyd
The University of Auckland
The Bioengineering Institute


Rules and equations
- d(V)/dt = (-1) / Cmito * (JH_F1 + J_ant + JH_leak + J_uni * 2 - JH_res)
- d(ADP_m)/dt = J_ant - Jp_F1
- d(Ca_m)/dt = fm * (J_uni - J_Na_Ca)
- delta_pH = pH_i - pH_m
- proton_motive_force = V - 2.303 * R * T / F * delta_pH
- JH_res = 360 * rho_res * (ra * 10^(6 * delta_pH) * exp(F * A_res / (R * T)) + rb * 10^(6 * delta_pH) - (ra + rb) * exp(g * 6 * F * V / (R * T))) / ((1 + r1 * exp(F * A_res / (R * T))) * exp(6 * F * V_B / (R * T)) + (r2 + r3 * exp(F * A_res / (R * T))) * exp(g * 6 * F * V / (R * T)))
- Jo = 30 * rho_res * ((ra * 10^(6 * delta_pH) + rc1 * exp(6 * F * V_B / (R * T))) * exp(F * A_res / (R * T)) - ra * exp(g * 6 * F * V / (R * T)) + rc2 * exp(F * A_res / (R * T)) * exp(g * 6 * F * V / (R * T))) / ((1 + r1 * exp(F * A_res / (R * T))) * exp(6 * F * V_B / (R * T)) + (r2 + r3 * exp(F * A_res / (R * T))) * exp(g * 6 * F * V / (R * T)))
- A_res = R * T / F * ln(K_res * sqrt(NADH_m) / sqrt(NAD_m))
- total_NAD_m = NADH_m + NAD_m
- JH_leak = g_H * proton_motive_force
- JH_F1 = (-180) * rho_F1 * (pa * 10^(3 * delta_pH) * exp(F * A_F1 / (R * T)) + pb * 10^(3 * delta_pH) - (pa + pb) * exp(3 * F * V / (R * T))) / ((1 + p1 * exp(F * A_F1 / (R * T))) * exp(3 * F * V_B / (R * T)) + (p2 + p3 * exp(F * A_F1 / (R * T))) * exp(3 * F * V / (R * T)))
- Jp_F1 = (-60) * rho_F1 * ((pa * 10^(3 * delta_pH) + pc1 * exp(3 * F * V_B / (R * T))) * exp(F * A_F1 / (R * T)) - pa * exp(3 * F * V / (R * T)) + pc2 * exp(F * A_F1 / (R * T)) * exp(3 * F * V / (R * T))) / ((1 + p1 * exp(F * A_F1 / (R * T))) * exp(3 * F * V_B / (R * T)) + (p2 + p3 * exp(F * A_F1 / (R * T))) * exp(3 * F * V / (R * T)))
- A_F1 = R * T / F * ln(K_F1 * ATP_m_F0_F1_ATPase / (ADP_m_free * Pi_m))
- total_mitochondrial_adenosine_phosphate = ATP_m_F0_F1_ATPase + ADP_m
- ADP_m_free = 0.8 * ADP_m
- J_ant = Jmax_ant * (1 - ATP4_i * ADP3_m / (ADP3_i * ATP4_m) * exp((-F) * V / (R * T))) / ((1 + ATP4_i / ADP3_i * exp((-f) * F * V / (R * T))) * (1 + ADP3_m / ATP4_m))
- ADP3_m = 0.45 * 0.8 * ADP_m
- ADP3_i = 0.45 * 1 * ADP_i
- ATP4_m = 0.05 * ATP_m_ATP_ADP_exchange
- ATP4_i = 0.05 * ATP_i
- J_uni = Jmax_uni * Ca_i / K_trans * (1 + Ca_i / K_trans)^3 / ((1 + Ca_i / K_trans)^4 + L / (1 + Ca_i / K_act)^na) * 2 * F * (V - V_offset) / (R * T) / (1 - exp((-2) * F * (V - V_offset) / (R * T)))
- J_Na_Ca = Jmax_Na_Ca * exp(b * F * (V - V_offset) / (R * T)) / ((1 + K_Na / Na_i)^n * (1 + K_Ca / Ca_m))

Parameters
time_environment (time); V; V_B = 50; R = 8314; T = 310; F = 96845; g_H = 0.2; Cmito = 0.00145; pH_i; pH_m; K_res = 1.35e+17; NAD_m
NADH_m; rho_res = 0.4; r1 = 2.077e-18; r2 = 1.728e-09; r3 = 1.059e-26; ra = 6.394e-10; rb = 1.762e-13; rc1 = 2.656e-19; rc2 = 8.632e-27; g = 0.85; rho_F1 = 0.7; K_F1 = 1.71e+06
ATP_m_F0_F1_ATPase (ATP_m); Pi_m = 20; p1 = 1.346e-08; p2 = 7.739e-07; p3 = 6.65e-15; pa = 1.656e-05; pb = 3.373e-07; pc1 = 9.651e-14; pc2 = 4.845e-19; ADP_m; Jmax_ant = 1000; ATP_i
ATP_m_ATP_ADP_exchange (ATP_m); ADP_i; f = 0.5; V_offset = 91; Jmax_uni = 300; Ca_i; K_trans = 19; K_act = 0.38; L = 110; na = 2.8; Jmax_Na_Ca = 25; Ca_m
Na_i = 30; K_Na = 9.4; K_Ca = 0.003; b = 0; n = 2; fm = 0.0003